Curated chemical-gene interactions, Comparative Toxicogenomics Database (part 1 of 5)
Organism: Homo sapiens

The compound results in increased expression of mRNA:
- AFP, APOA1, BRACHYURY, CDX1, FGF8, FOXA1, GATA6, H19, HES7, HOXB7, IHH, MPP1, MSGN1, NODAL, PAX6, SOX17, TBX6, WNT3A, WNT5A (PMID 31711903)
- CYP1A2, CYP2E1, CYP3A4, LGR5 (PMID 26259606)

The compound results in increased expression of protein:
- MYC, RICTOR (PMID 25897075)
- CTNNB1 (PMID 26259606)

The compound results in decreased expression of mRNA:
- NANOG, POU5F1, SOX2 (PMID 31711903)

The compound affects the phosphorylation of protein:
- GSK3B (PMID 27752740)

Interactions in context:
- [4-(2-(5,6,7,8-tetrahydro-5,5,8,8-tetramethyl-2-naphthalenyl)-1-propenyl)benzoic acid co-treated with the compound co-treated with 3-(4-pyridyl)-1H-indole co-treated with Hydrocortisone co-treated with EGF protein co-treated with FGF9 protein] results in increased expression of A2M mRNA (PMID 34480604)
- [[ascorbate-2-phosphate co-treated with the compound co-treated with XAV939 co-treated with BMP4 protein] co-treated with [INHBA protein binds to INHBA protein]] results in increased expression of A2M mRNA (PMID 34480604)
- [[Ascorbic Acid co-treated with the compound co-treated with XAV939 co-treated with BMP4 protein co-treated with FGF1 protein co-treated with WNT3A protein co-treated with HGF protein] co-treated with [INHBA protein binds to INHBA protein]] results in increased expression of A2M mRNA (PMID 34480604)
- [4-(2-(5,6,7,8-tetrahydro-5,5,8,8-tetramethyl-2-naphthalenyl)-1-propenyl)benzoic acid co-treated with the compound co-treated with 3-(4-pyridyl)-1H-indole co-treated with Hydrocortisone co-treated with EGF protein co-treated with FGF9 protein] results in decreased expression of ABCC1 mRNA (PMID 34480604)
- [[ascorbate-2-phosphate co-treated with the compound co-treated with XAV939 co-treated with BMP4 protein] co-treated with [INHBA protein binds to INHBA protein]] results in decreased expression of ABCC1 mRNA (PMID 34480604)
- [[Ascorbic Acid co-treated with the compound co-treated with XAV939 co-treated with BMP4 protein co-treated with FGF1 protein co-treated with WNT3A protein co-treated with HGF protein] co-treated with [INHBA protein binds to INHBA protein]] results in decreased expression of ABCC1 mRNA (PMID 34480604)
- [4-(2-(5,6,7,8-tetrahydro-5,5,8,8-tetramethyl-2-naphthalenyl)-1-propenyl)benzoic acid co-treated with the compound co-treated with 3-(4-pyridyl)-1H-indole co-treated with Hydrocortisone co-treated with EGF protein co-treated with FGF9 protein] results in increased expression of ACSL5 mRNA (PMID 34480604)
- [[ascorbate-2-phosphate co-treated with the compound co-treated with XAV939 co-treated with BMP4 protein] co-treated with [INHBA protein binds to INHBA protein]] results in increased expression of ACSL5 mRNA (PMID 34480604)
- [[Ascorbic Acid co-treated with the compound co-treated with XAV939 co-treated with BMP4 protein co-treated with FGF1 protein co-treated with WNT3A protein co-treated with HGF protein] co-treated with [INHBA protein binds to INHBA protein]] results in increased expression of ACSL5 mRNA (PMID 34480604)
- [4-(2-(5,6,7,8-tetrahydro-5,5,8,8-tetramethyl-2-naphthalenyl)-1-propenyl)benzoic acid co-treated with the compound co-treated with 3-(4-pyridyl)-1H-indole co-treated with Hydrocortisone co-treated with EGF protein co-treated with FGF9 protein] results in decreased expression of ACTN2 mRNA (PMID 34480604)
- [[ascorbate-2-phosphate co-treated with the compound co-treated with XAV939 co-treated with BMP4 protein] co-treated with [INHBA protein binds to INHBA protein]] results in increased expression of ACTN2 mRNA (PMID 34480604)
- [[Ascorbic Acid co-treated with the compound co-treated with XAV939 co-treated with BMP4 protein co-treated with FGF1 protein co-treated with WNT3A protein co-treated with HGF protein] co-treated with [INHBA protein binds to INHBA protein]] results in decreased expression of ACTN2 mRNA (PMID 34480604)
- [4-(2-(5,6,7,8-tetrahydro-5,5,8,8-tetramethyl-2-naphthalenyl)-1-propenyl)benzoic acid co-treated with the compound co-treated with 3-(4-pyridyl)-1H-indole co-treated with Hydrocortisone co-treated with EGF protein co-treated with FGF9 protein] results in decreased expression of AFP mRNA (PMID 34480604)
- [[ascorbate-2-phosphate co-treated with the compound co-treated with XAV939 co-treated with BMP4 protein] co-treated with [INHBA protein binds to INHBA protein]] results in increased expression of AFP mRNA (PMID 34480604)
- [[Ascorbic Acid co-treated with the compound co-treated with XAV939 co-treated with BMP4 protein co-treated with FGF1 protein co-treated with WNT3A protein co-treated with HGF protein] co-treated with [INHBA protein binds to INHBA protein]] results in increased expression of AFP mRNA (PMID 34480604)
- the compound binds to and results in increased activity of AHR protein (PMID 26259606)
- the compound inhibits the reaction [AHR protein results in decreased expression of VIM protein] (PMID 27752740)
- the compound inhibits the reaction [SC-66 compound results in decreased phosphorylation of AKT1 protein] (PMID 34687144)
- [4-(2-(5,6,7,8-tetrahydro-5,5,8,8-tetramethyl-2-naphthalenyl)-1-propenyl)benzoic acid co-treated with the compound co-treated with 3-(4-pyridyl)-1H-indole co-treated with Hydrocortisone co-treated with EGF protein co-treated with FGF9 protein] results in decreased expression of ALB mRNA (PMID 34480604)
- [[ascorbate-2-phosphate co-treated with the compound co-treated with XAV939 co-treated with BMP4 protein] co-treated with [INHBA protein binds to INHBA protein]] results in increased expression of ALB mRNA (PMID 34480604)
- [[Ascorbic Acid co-treated with the compound co-treated with XAV939 co-treated with BMP4 protein co-treated with FGF1 protein co-treated with WNT3A protein co-treated with HGF protein] co-treated with [INHBA protein binds to INHBA protein]] results in increased expression of ALB mRNA (PMID 34480604)
- [the compound co-treated with 4-(5-benzo(1,3)dioxol-5-yl-4-pyridin-2-yl-1H-imidazol-2-yl)benzamide co-treated with Tretinoin] results in increased expression of ALDH1A2 mRNA (PMID 31711903)
- [the compound co-treated with 4-(5-benzo(1,3)dioxol-5-yl-4-pyridin-2-yl-1H-imidazol-2-yl)benzamide] results in increased expression of ALDH1A2 mRNA (PMID 31711903)
- [4-(2-(5,6,7,8-tetrahydro-5,5,8,8-tetramethyl-2-naphthalenyl)-1-propenyl)benzoic acid co-treated with the compound co-treated with 3-(4-pyridyl)-1H-indole co-treated with Hydrocortisone co-treated with EGF protein co-treated with FGF9 protein] results in decreased expression of ALDOA mRNA (PMID 34480604)
- [[ascorbate-2-phosphate co-treated with the compound co-treated with XAV939 co-treated with BMP4 protein] co-treated with [INHBA protein binds to INHBA protein]] results in increased expression of ALDOA mRNA (PMID 34480604)
- [[Ascorbic Acid co-treated with the compound co-treated with XAV939 co-treated with BMP4 protein co-treated with FGF1 protein co-treated with WNT3A protein co-treated with HGF protein] co-treated with [INHBA protein binds to INHBA protein]] results in decreased expression of ALDOA mRNA (PMID 34480604)
- [4-(2-(5,6,7,8-tetrahydro-5,5,8,8-tetramethyl-2-naphthalenyl)-1-propenyl)benzoic acid co-treated with the compound co-treated with 3-(4-pyridyl)-1H-indole co-treated with Hydrocortisone co-treated with EGF protein co-treated with FGF9 protein] results in increased expression of AMHR2 mRNA (PMID 34480604)
- [[ascorbate-2-phosphate co-treated with the compound co-treated with XAV939 co-treated with BMP4 protein] co-treated with [INHBA protein binds to INHBA protein]] results in increased expression of AMHR2 mRNA (PMID 34480604)
- [[Ascorbic Acid co-treated with the compound co-treated with XAV939 co-treated with BMP4 protein co-treated with FGF1 protein co-treated with WNT3A protein co-treated with HGF protein] co-treated with [INHBA protein binds to INHBA protein]] results in increased expression of AMHR2 mRNA (PMID 34480604)
- [4-(2-(5,6,7,8-tetrahydro-5,5,8,8-tetramethyl-2-naphthalenyl)-1-propenyl)benzoic acid co-treated with the compound co-treated with 3-(4-pyridyl)-1H-indole co-treated with Hydrocortisone co-treated with EGF protein co-treated with FGF9 protein] results in increased expression of ANXA1 mRNA (PMID 34480604)
- [[ascorbate-2-phosphate co-treated with the compound co-treated with XAV939 co-treated with BMP4 protein] co-treated with [INHBA protein binds to INHBA protein]] results in increased expression of ANXA1 mRNA (PMID 34480604)
- [[Ascorbic Acid co-treated with the compound co-treated with XAV939 co-treated with BMP4 protein co-treated with FGF1 protein co-treated with WNT3A protein co-treated with HGF protein] co-treated with [INHBA protein binds to INHBA protein]] results in increased expression of ANXA1 mRNA (PMID 34480604)
- [4-(2-(5,6,7,8-tetrahydro-5,5,8,8-tetramethyl-2-naphthalenyl)-1-propenyl)benzoic acid co-treated with the compound co-treated with 3-(4-pyridyl)-1H-indole co-treated with Hydrocortisone co-treated with EGF protein co-treated with FGF9 protein] results in decreased expression of APOA1 mRNA (PMID 34480604)
- [4-(5-benzo(1,3)dioxol-5-yl-4-pyridin-2-yl-1H-imidazol-2-yl)benzamide co-treated with Tretinoin] inhibits the reaction [the compound results in increased expression of APOA1 mRNA] (PMID 31711903)
- 4-(5-benzo(1,3)dioxol-5-yl-4-pyridin-2-yl-1H-imidazol-2-yl)benzamide inhibits the reaction [the compound results in increased expression of APOA1 mRNA] (PMID 31711903)
- [[ascorbate-2-phosphate co-treated with the compound co-treated with XAV939 co-treated with BMP4 protein] co-treated with [INHBA protein binds to INHBA protein]] results in increased expression of APOA1 mRNA (PMID 34480604)
- [[Ascorbic Acid co-treated with the compound co-treated with XAV939 co-treated with BMP4 protein co-treated with FGF1 protein co-treated with WNT3A protein co-treated with HGF protein] co-treated with [INHBA protein binds to INHBA protein]] results in increased expression of APOA1 mRNA (PMID 34480604)
- [4-(2-(5,6,7,8-tetrahydro-5,5,8,8-tetramethyl-2-naphthalenyl)-1-propenyl)benzoic acid co-treated with the compound co-treated with 3-(4-pyridyl)-1H-indole co-treated with Hydrocortisone co-treated with EGF protein co-treated with FGF9 protein] results in increased expression of ASCL1 mRNA (PMID 34480604)
- [[ascorbate-2-phosphate co-treated with the compound co-treated with XAV939 co-treated with BMP4 protein] co-treated with [INHBA protein binds to INHBA protein]] results in decreased expression of ASCL1 mRNA (PMID 34480604)
- [[Ascorbic Acid co-treated with the compound co-treated with XAV939 co-treated with BMP4 protein co-treated with FGF1 protein co-treated with WNT3A protein co-treated with HGF protein] co-treated with [INHBA protein binds to INHBA protein]] results in decreased expression of ASCL1 mRNA (PMID 34480604)
- the compound inhibits the reaction [SC-66 compound results in increased expression of BAX protein] (PMID 34687144)
- the compound inhibits the reaction [SC-66 compound results in decreased expression of BCL2 protein] (PMID 34687144)
- [[ascorbate-2-phosphate co-treated with the compound co-treated with XAV939 co-treated with BMP4 protein] co-treated with [INHBA protein binds to INHBA protein]] results in decreased expression of CDC20 mRNA (PMID 34480604)
- [[ascorbate-2-phosphate co-treated with the compound co-treated with XAV939 co-treated with BMP4 protein] co-treated with [INHBA protein binds to INHBA protein]] results in decreased expression of CYP24A1 mRNA (PMID 34480604)
- [[ascorbate-2-phosphate co-treated with the compound co-treated with XAV939 co-treated with BMP4 protein] co-treated with [INHBA protein binds to INHBA protein]] results in decreased expression of DCX mRNA (PMID 34480604)
- [[ascorbate-2-phosphate co-treated with the compound co-treated with XAV939 co-treated with BMP4 protein] co-treated with [INHBA protein binds to INHBA protein]] results in decreased expression of ECSCR mRNA (PMID 34480604)
- [[ascorbate-2-phosphate co-treated with the compound co-treated with XAV939 co-treated with BMP4 protein] co-treated with [INHBA protein binds to INHBA protein]] results in decreased expression of EGLN3 mRNA (PMID 34480604)
- [[ascorbate-2-phosphate co-treated with the compound co-treated with XAV939 co-treated with BMP4 protein] co-treated with [INHBA protein binds to INHBA protein]] results in decreased expression of ELAVL3 mRNA (PMID 34480604)
- [[ascorbate-2-phosphate co-treated with the compound co-treated with XAV939 co-treated with BMP4 protein] co-treated with [INHBA protein binds to INHBA protein]] results in decreased expression of EMX2 mRNA (PMID 34480604)
- [[ascorbate-2-phosphate co-treated with the compound co-treated with XAV939 co-treated with BMP4 protein] co-treated with [INHBA protein binds to INHBA protein]] results in decreased expression of ESRG mRNA (PMID 34480604)
- [[ascorbate-2-phosphate co-treated with the compound co-treated with XAV939 co-treated with BMP4 protein] co-treated with [INHBA protein binds to INHBA protein]] results in decreased expression of FLT1 mRNA (PMID 34480604)
- [[ascorbate-2-phosphate co-treated with the compound co-treated with XAV939 co-treated with BMP4 protein] co-treated with [INHBA protein binds to INHBA protein]] results in decreased expression of FOXD3 mRNA (PMID 34480604)
- [[ascorbate-2-phosphate co-treated with the compound co-treated with XAV939 co-treated with BMP4 protein] co-treated with [INHBA protein binds to INHBA protein]] results in decreased expression of FOXG1 mRNA (PMID 34480604)
- [[ascorbate-2-phosphate co-treated with the compound co-treated with XAV939 co-treated with BMP4 protein] co-treated with [INHBA protein binds to INHBA protein]] results in decreased expression of GPX2 mRNA (PMID 34480604)
- [[ascorbate-2-phosphate co-treated with the compound co-treated with XAV939 co-treated with BMP4 protein] co-treated with [INHBA protein binds to INHBA protein]] results in decreased expression of H2BC14 mRNA (PMID 34480604)
- [[ascorbate-2-phosphate co-treated with the compound co-treated with XAV939 co-treated with BMP4 protein] co-treated with [INHBA protein binds to INHBA protein]] results in decreased expression of HES5 mRNA (PMID 34480604)
- [[ascorbate-2-phosphate co-treated with the compound co-treated with XAV939 co-treated with BMP4 protein] co-treated with [INHBA protein binds to INHBA protein]] results in decreased expression of HMOX1 mRNA (PMID 34480604)
- [[ascorbate-2-phosphate co-treated with the compound co-treated with XAV939 co-treated with BMP4 protein] co-treated with [INHBA protein binds to INHBA protein]] results in decreased expression of LCK mRNA (PMID 34480604)
- [[ascorbate-2-phosphate co-treated with the compound co-treated with XAV939 co-treated with BMP4 protein] co-treated with [INHBA protein binds to INHBA protein]] results in decreased expression of OTX2 mRNA (PMID 34480604)
- [[ascorbate-2-phosphate co-treated with the compound co-treated with XAV939 co-treated with BMP4 protein] co-treated with [INHBA protein binds to INHBA protein]] results in decreased expression of POU5F1 mRNA (PMID 34480604)
- [[ascorbate-2-phosphate co-treated with the compound co-treated with XAV939 co-treated with BMP4 protein] co-treated with [INHBA protein binds to INHBA protein]] results in decreased expression of SFRP2 mRNA (PMID 34480604)
- [[ascorbate-2-phosphate co-treated with the compound co-treated with XAV939 co-treated with BMP4 protein] co-treated with [INHBA protein binds to INHBA protein]] results in decreased expression of SOX1 mRNA (PMID 34480604)
- [[ascorbate-2-phosphate co-treated with the compound co-treated with XAV939 co-treated with BMP4 protein] co-treated with [INHBA protein binds to INHBA protein]] results in decreased expression of SOX2 mRNA (PMID 34480604)
- [[ascorbate-2-phosphate co-treated with the compound co-treated with XAV939 co-treated with BMP4 protein] co-treated with [INHBA protein binds to INHBA protein]] results in decreased expression of SPTSSB mRNA (PMID 34480604)
- [[ascorbate-2-phosphate co-treated with the compound co-treated with XAV939 co-treated with BMP4 protein] co-treated with [INHBA protein binds to INHBA protein]] results in decreased expression of SRXN1 mRNA (PMID 34480604)
- [[ascorbate-2-phosphate co-treated with the compound co-treated with XAV939 co-treated with BMP4 protein] co-treated with [INHBA protein binds to INHBA protein]] results in decreased expression of STMN2 mRNA (PMID 34480604)
- [[ascorbate-2-phosphate co-treated with the compound co-treated with XAV939 co-treated with BMP4 protein] co-treated with [INHBA protein binds to INHBA protein]] results in increased expression of BMP5 mRNA (PMID 34480604)
- [[ascorbate-2-phosphate co-treated with the compound co-treated with XAV939 co-treated with BMP4 protein] co-treated with [INHBA protein binds to INHBA protein]] results in increased expression of CDH10 mRNA (PMID 34480604)
- [[ascorbate-2-phosphate co-treated with the compound co-treated with XAV939 co-treated with BMP4 protein] co-treated with [INHBA protein binds to INHBA protein]] results in increased expression of CEACAM6 mRNA (PMID 34480604)
- [[ascorbate-2-phosphate co-treated with the compound co-treated with XAV939 co-treated with BMP4 protein] co-treated with [INHBA protein binds to INHBA protein]] results in increased expression of CIDEC mRNA (PMID 34480604)
- [[ascorbate-2-phosphate co-treated with the compound co-treated with XAV939 co-treated with BMP4 protein] co-treated with [INHBA protein binds to INHBA protein]] results in increased expression of COL3A1 mRNA (PMID 34480604)
- [[ascorbate-2-phosphate co-treated with the compound co-treated with XAV939 co-treated with BMP4 protein] co-treated with [INHBA protein binds to INHBA protein]] results in increased expression of CRYAB mRNA (PMID 34480604)
- [[ascorbate-2-phosphate co-treated with the compound co-treated with XAV939 co-treated with BMP4 protein] co-treated with [INHBA protein binds to INHBA protein]] results in increased expression of CYP26B1 mRNA (PMID 34480604)
- [[ascorbate-2-phosphate co-treated with the compound co-treated with XAV939 co-treated with BMP4 protein] co-treated with [INHBA protein binds to INHBA protein]] results in increased expression of CYP3A5 mRNA (PMID 34480604)
- [[ascorbate-2-phosphate co-treated with the compound co-treated with XAV939 co-treated with BMP4 protein] co-treated with [INHBA protein binds to INHBA protein]] results in increased expression of DCC mRNA (PMID 34480604)
- [[ascorbate-2-phosphate co-treated with the compound co-treated with XAV939 co-treated with BMP4 protein] co-treated with [INHBA protein binds to INHBA protein]] results in increased expression of DCN mRNA (PMID 34480604)
- [[ascorbate-2-phosphate co-treated with the compound co-treated with XAV939 co-treated with BMP4 protein] co-treated with [INHBA protein binds to INHBA protein]] results in increased expression of DHRS9 mRNA (PMID 34480604)
- [[ascorbate-2-phosphate co-treated with the compound co-treated with XAV939 co-treated with BMP4 protein] co-treated with [INHBA protein binds to INHBA protein]] results in increased expression of DNAJB1 mRNA (PMID 34480604)
- [[ascorbate-2-phosphate co-treated with the compound co-treated with XAV939 co-treated with BMP4 protein] co-treated with [INHBA protein binds to INHBA protein]] results in increased expression of EBF3 mRNA (PMID 34480604)
- [[ascorbate-2-phosphate co-treated with the compound co-treated with XAV939 co-treated with BMP4 protein] co-treated with [INHBA protein binds to INHBA protein]] results in increased expression of ELAVL4 mRNA (PMID 34480604)
- [[ascorbate-2-phosphate co-treated with the compound co-treated with XAV939 co-treated with BMP4 protein] co-treated with [INHBA protein binds to INHBA protein]] results in increased expression of FABP1 mRNA (PMID 34480604)
- [[ascorbate-2-phosphate co-treated with the compound co-treated with XAV939 co-treated with BMP4 protein] co-treated with [INHBA protein binds to INHBA protein]] results in increased expression of FAH mRNA (PMID 34480604)
- [[ascorbate-2-phosphate co-treated with the compound co-treated with XAV939 co-treated with BMP4 protein] co-treated with [INHBA protein binds to INHBA protein]] results in increased expression of FBXO32 mRNA (PMID 34480604)
- [[ascorbate-2-phosphate co-treated with the compound co-treated with XAV939 co-treated with BMP4 protein] co-treated with [INHBA protein binds to INHBA protein]] results in increased expression of FGB mRNA (PMID 34480604)
- [[ascorbate-2-phosphate co-treated with the compound co-treated with XAV939 co-treated with BMP4 protein] co-treated with [INHBA protein binds to INHBA protein]] results in increased expression of FGF7 mRNA (PMID 34480604)
- [[ascorbate-2-phosphate co-treated with the compound co-treated with XAV939 co-treated with BMP4 protein] co-treated with [INHBA protein binds to INHBA protein]] results in increased expression of FGG mRNA (PMID 34480604)
- [[ascorbate-2-phosphate co-treated with the compound co-treated with XAV939 co-treated with BMP4 protein] co-treated with [INHBA protein binds to INHBA protein]] results in increased expression of FLRT3 mRNA (PMID 34480604)
- [[ascorbate-2-phosphate co-treated with the compound co-treated with XAV939 co-treated with BMP4 protein] co-treated with [INHBA protein binds to INHBA protein]] results in increased expression of GADD45A mRNA (PMID 34480604)
- [[ascorbate-2-phosphate co-treated with the compound co-treated with XAV939 co-treated with BMP4 protein] co-treated with [INHBA protein binds to INHBA protein]] results in increased expression of GATA6 mRNA (PMID 34480604)
- [[ascorbate-2-phosphate co-treated with the compound co-treated with XAV939 co-treated with BMP4 protein] co-treated with [INHBA protein binds to INHBA protein]] results in increased expression of GCLC mRNA (PMID 34480604)
- [[ascorbate-2-phosphate co-treated with the compound co-treated with XAV939 co-treated with BMP4 protein] co-treated with [INHBA protein binds to INHBA protein]] results in increased expression of GCLM mRNA (PMID 34480604)
- [[ascorbate-2-phosphate co-treated with the compound co-treated with XAV939 co-treated with BMP4 protein] co-treated with [INHBA protein binds to INHBA protein]] results in increased expression of GPR183 mRNA (PMID 34480604)
- [[ascorbate-2-phosphate co-treated with the compound co-treated with XAV939 co-treated with BMP4 protein] co-treated with [INHBA protein binds to INHBA protein]] results in increased expression of GRIA2 mRNA (PMID 34480604)
- [[ascorbate-2-phosphate co-treated with the compound co-treated with XAV939 co-treated with BMP4 protein] co-treated with [INHBA protein binds to INHBA protein]] results in increased expression of GRIA3 mRNA (PMID 34480604)
- [[ascorbate-2-phosphate co-treated with the compound co-treated with XAV939 co-treated with BMP4 protein] co-treated with [INHBA protein binds to INHBA protein]] results in increased expression of GSTA1 mRNA (PMID 34480604)
- [[ascorbate-2-phosphate co-treated with the compound co-treated with XAV939 co-treated with BMP4 protein] co-treated with [INHBA protein binds to INHBA protein]] results in increased expression of GSTA2 mRNA (PMID 34480604)
- [[ascorbate-2-phosphate co-treated with the compound co-treated with XAV939 co-treated with BMP4 protein] co-treated with [INHBA protein binds to INHBA protein]] results in increased expression of GSTO1 mRNA (PMID 34480604)
- [[ascorbate-2-phosphate co-treated with the compound co-treated with XAV939 co-treated with BMP4 protein] co-treated with [INHBA protein binds to INHBA protein]] results in increased expression of GUCY1A1 mRNA (PMID 34480604)
- [[ascorbate-2-phosphate co-treated with the compound co-treated with XAV939 co-treated with BMP4 protein] co-treated with [INHBA protein binds to INHBA protein]] results in increased expression of HAND2 mRNA (PMID 34480604)
- [[ascorbate-2-phosphate co-treated with the compound co-treated with XAV939 co-treated with BMP4 protein] co-treated with [INHBA protein binds to INHBA protein]] results in increased expression of HAVCR1 mRNA (PMID 34480604)

Compound: Chir 99021 (MeSH C473711)
